EC 1.1.1.175, D-xylose 1-dehydrogenase (SABIO-RK enzyme)
Other names: D-xylose:NAD+ 1-oxidoreductase; NAD+-D-xylose dehydrogenase; D-xylose dehydrogenase; (NAD+)-linked D-xylose dehydrogenase
Class: Oxidoreductases > Acting on the CH-OH group of donors > With NAD(+) or NADP(+) as acceptor

Reactions measured:
- NAD+ + D-Xylose <-> NADH + H+ + D-Xylonolactone
- NAD+ + L-Arabinose <-> NADH + H+ + L-Arabinono-1,4-lactone